SynGO synapse annotation of Mark1
Organism: Mus musculus
Type: Gene Ontology causal activity model
Rationale: Figure 3d: MARK1 and PSD95 (DLG4) were enriched in PSD biochemical fractions from 1-month-old mouse brains. Figure 3: MARK1 phosphorylates DIXDC1 at serine 592/381 and co-localized with DIXDC1 in dendrites of cultured cortical neurons. Figure 6B: "Expression of hDIXDC1-V43M and -T612M in HEK293 cells results in a decrease in phosphorylation at DIXDC1 serine592 in the presence of MARK1" Figure 4, S4B: Phosphorylation of DIXDC1 isoforms by MARK1 regulates neuronal morphology. "We also examined whether phosphorylation of DIXDC1 was important for its localization in dendrites and spines. Cultured cortical neurons showed co-localization of GFP-tagged hDIXDC1-WT (isoforms 1 and 2) with PSD95 in the dendritic spines (Figures 4G and 4H). However, the hDIXDC1-S592A and -S381A phospho-mutants both exhibited a decrease in PSD95 co-localization, indicating DIXDC1 localization to spines was disrupted (Figures 4G and 4H). These results strongly indicate that phosphorylation of both DIXDC1 isoforms is critical for cortical dendrite and synapse formation.". Experimental description: M&M: "The Dixdc1 KO mouse was generated by the Knockout Mouse Phenotyping Consortium."

Annotated activities:
1. activity of Mark1 [PMID 27829159]
   part of: regulation of postsynapse assembly (occurs in glutamatergic synapse (part of cerebral cortex)) [PMID 27829159]

Gene products: Mark1